Lipoic acid metabolism in Zea mays
Subsystem of Published model iRS1563, a genome-scale metabolic model of Zea mays. It holds 4 reactions and 8 genes.
The model file names no subsystems; reactions are grouped by the subsystem or pathway that their identifiers have in BiGG, VMH, KEGG or MetaCyc, so a group may be only a fragment of its pathway.

- Octanoyl-[acp] + Apoprotein -> Acyl-carrier protein + Protein N6-(octanoyl)lysine in the cytoplasm. octanoyl-[acp]:protein N6-octanoyltransferase, encoded by LOC100279709 or LOC100283446 or LOC100284053 or AC198353.5_FG004 or LOC100274531 or LOC100273522 or LOC100283446.
- S-Adenosyl-L-methionine + 2 Sulfur + Protein N6-(octanoyl)lysine -> L-Methionine + 5'-Deoxyadenosine + Protein N6-(lipoyl)lysine in the cytoplasm. protein N6-(octanoyl)lysine:sulfur sulfurtransferase, encoded by LOC100279709 or LOC100283446 or LOC100284053 or AC198353.5_FG004 or LOC100274531 or LOC100273522 or LOC100283446.
- S-Adenosyl-L-methionine + 2 Sulfur + Octanoyl-[acp] -> L-Methionine + 5'-Deoxyadenosine + Lipoyl-[acp] in the cytoplasm. octanoyl-[acp]:sulfur sulfurtransferase, encoded by GRMZM2G057231.
- Lipoyl-[acp] + Apoprotein -> Acyl-carrier protein + Protein N6-(lipoyl)lysine in the cytoplasm. lipoyl-[acp]:protein N6-lipoyltransferase, encoded by LOC103634830.

Genes: LOC100279709, LOC100283446, LOC100284053, AC198353.5_FG004, LOC100274531, LOC100273522, GRMZM2G057231, LOC103634830